Caption: Intracellular SK-1 and SK-2 activity. The activation of SK-1 and SK-2 occurs via ERK1/2 phosphorylation in response to proinflammatory mediators, such as histamine and TNFα. Upon the activation, SK-1 is translocated from the cytoplasm to plasma membrane where it catalyses sphingosine to form S1P. S1P can then be transported outside the cell and then act back on its receptors to induce the activation of G-proteins for subsequent cellular changes, such as survival, proliferation, and migration. In contrast, SK-2 activity is associated primarily with the nuclear membrane, where it is phosphorylated prior to being translocated out of the nucleus. At the nuclear membrane and endoplasmic reticulum, S1P can be dephosphorylated to sphingosine and ceramide via the sphingolipid salvage pathway where many enzymes including sphingomyelinases, cerebrosidases, ceramides, and ceramide synthases are involved to induce apoptosis.
Paper: Sphingolipids: A Potential Molecular Approach to Treat Allergic Inflammation. Wai Y. Sun, et al. J Allergy (Cairo). 2012;2012:154174. PMC3536436, F3
Pathway figure: Intracellular SK-1 and SK-2 activity
